4-chloroaniline
Homo sapiens, Comparative Toxicogenomics Database, MeSH C004658

4-chloroaniline results in increased phosphorylation of protein:
- H2AX (PMID 34510228)

4-chloroaniline affects the expression of mRNA:
- TP53 (PMID 27825931)

Interactions in context:
- [MPO protein co-treated with Hydrogen Peroxide co-treated with 5,5-dimethyl-1-pyrroline-1-oxide] results in increased metabolism of 4-chloroaniline (PMID 20199096)
- [[MPO protein co-treated with Hydrogen Peroxide co-treated with 5,5-dimethyl-1-pyrroline-1-oxide] results in increased metabolism of 4-chloroaniline] which results in increased expression of MPO protein modified form (PMID 20199096)
- NAT1 protein results in increased acetylation of 4-chloroaniline (PMID 15627487)
- NAT2 protein results in increased acetylation of 4-chloroaniline (PMID 15627487)
